A KEGG ortholog group

Pathways:
* Biosynthesis of siderophore group nonribosomal peptides (map01053)

Functional classification:
* KEGG Orthology (KO) > Brite Hierarchies > Protein families: metabolism > Polyketide biosynthesis proteins
* Polyketide biosynthesis proteins > Nonribosomal peptide synthetase (NRPS) > Nonlinear NRPS > Vibriobactin synthetase

Name of this ortholog: nonribosomal peptide synthetase VibF
KEGG ortholog K12237
Symbol: vibF

References:
* Keating TA et al. Reconstitution and characterization of the Vibrio cholerae vibriobactin synthetase from VibB, VibE, VibF, and VibH. Biochemistry 39:15522-30 (2000) doi:10.1021/bi0016523
